Pathway: (R)-pantothenate biosynthesis
Organism: Oleidesulfovibrio alaskensis (strain ATCC BAA-1058 / DSM 17464 / G20) (Desulfovibrio alaskensis)

Class: Cofactor biosynthesis

Sub-pathway: (R)-pantoate from 3-methyl-2-oxobutanoate
Step 1 of 2: 3-methyl-2-oxobutanoate hydroxymethyltransferase, gene panB (Dde_1500), UniProt Q311U7, EC 2.1.2.11
  (6R)-5,10-methylene-5,6,7,8-tetrahydrofolate + 3-methyl-2-oxobutanoate + H2O = 2-dehydropantoate + (6S)-5,6,7,8-tetrahydrofolate [RHEA:11824]
  Cofactors: Mg(2+)
  Location: Cytoplasm
  Evidence for the pathway: by sequence model

Sub-pathway: (R)-pantothenate from (R)-pantoate and beta-alanine
Step 1 of 1: Pantothenate synthetase, gene panC (Dde_1498), UniProt Q311U9, EC 6.3.2.1
  (R)-pantoate + beta-alanine + ATP = (R)-pantothenate + AMP + diphosphate + H(+) [RHEA:10912]
  Location: Cytoplasm
  Function: Catalyzes the condensation of pantoate with beta-alanine in an ATP-dependent reaction via a pantoyl-adenylate intermediate.
  Evidence for the pathway: by sequence model
